CGAS-STING DNA sensing signaling pathway
Comprehensive elaboration of the cGAS-STING signaling axis in cancer development and immunotherapy. Juyan Zheng, et al. Mol Cancer. 2020;19:133. PMC7450153, F1

The cGAS-STING DNA sensing signaling pathway. Various DNA derived from virus, dying tumor cells or nucleus and mitochondria binds to and activates the cytosolic DNA sensor cGAS, cGAS catalyzes the synthesis of 2′3′-cGAMP in the presence of ATP and GTP, then 2′3′-cGAMP binds to the ER adaptor STING, which also can be activated by CDNs derived from bacteria. Upon activation, STING translocates from ER to Golgi compartments, where it activates TBK1 and IKK, which phosphorylate IRF3 and IκBα respectively. Then IRF3 and IκBα dimerize and enter nucleus, initiating the transcription of Type I IFN, TNF and IL6. The primary roles of these cytokines are reflected in host defense, inflammation and antitumor immunity

Candidate Homo sapiens genes, from OCR of the figure and alias matching: IFNR, IRF3, TBK1, TNF, IL6
